Text mining of the figure suggests these Homo sapiens genes: EGFR, FGFR1, FGFR2, MYC, NF1, ERBB3, CDK6, CDK4, RB1, VEGFA, ERBB2, MAP2K1, CCND1, CDKN2B, CDKN2A, CCNE1, PTEN, MDM2, TP53, TSC2, ATM, ATR, ERBB4, EP300, AKT2, MTOR, BRCA2, BRCA1, MCL1, PIM1

Caption: Somatic mutations and SCNAs in key signaling pathways are shown for AFPGC (n = 58) and TCGA-GC (n = 393) cohort. Three major signaling pathways, namely RTK/RAS/PI(3)K pathway, cell cycle pathway, and JAK/STAT pathway, were shown. In a square grid, the upper row represents AFPGC and the lower row represents TCGA-GC. Percentages represent the alteration frequencies. SCNAs, somatic copy number alterations. Source data are provided as a Source Data file.
Paper: Whole-exome sequencing of alpha-fetoprotein producing gastric carcinoma reveals genomic profile and therapeutic targets. Jun Lu, et al. Nat Commun. 2021;12:3946. PMC8225795, F3
Pathway figure: Comparison of genetic alterations of signaling pathways in AFPGC and TCGA-GC
